# potassium voltage-gated channel subfamily J

Organism: Homo sapiens

## Transport
Potassium: Cytoplasm => cell (Diffusion); transporter in Neuron

## Regulation
Guanine nucleotide-binding protein subunit beta-5 activates (+) potassium voltage-gated channel subfamily J

## Subunits
G protein-activated inward rectifier potassium channel 1 (KCNJ3, UniProt P48549). This potassium channel is controlled by G proteins. Inward rectifier potassium channels are characterized by a greater tendency to allow potassium to flow into the cell rather than out of it. Their voltage dependence is regulated by the concentration of extracellular potassium; as external potassium is raised, the voltage range of the channel opening shifts to more positive voltages. The inward rectification is mainly due to the blockage of outward current by internal magnesium. This receptor plays a crucial role in regulating the heartbeat
G protein-activated inward rectifier potassium channel 4 (KCNJ5, UniProt P48544). This potassium channel is controlled by G proteins. Inward rectifier potassium channels are characterized by a greater tendency to allow potassium to flow into the cell rather than out of it. Their voltage dependence is regulated by the concentration of extracellular potassium; as external potassium is raised, the voltage range of the channel opening shifts to more positive voltages. The inward rectification is mainly due to the blockage of outward current by internal magnesium. Can be blocked by external barium
G protein-activated inward rectifier potassium channel 2 (KCNJ6, UniProt P48051). This potassium channel may be involved in the regulation of insulin secretion by glucose and/or neurotransmitters acting through G-protein-coupled receptors. Inward rectifier potassium channels are characterized by a greater tendency to allow potassium to flow into the cell rather than out of it. Their voltage dependence is regulated by the concentration of extracellular potassium; as external potassium is raised, the voltage range of the channel opening shifts to more positive voltages. The inward rectification is mainly due to the blockage of outward current by internal magnesium
G protein-activated inward rectifier potassium channel 3 (KCNJ9, UniProt Q92806). This receptor is controlled by G proteins. Inward rectifier potassium channels are characterized by a greater tendency to allow potassium to flow into the cell rather than out of it. Their voltage dependence is regulated by the concentration of extracellular potassium; as external potassium is raised, the voltage range of the channel opening shifts to more positive voltages. The inward rectification is mainly due to the blockage of outward current by internal magnesium